TRNA-queuosine biosynthesis in Salmonella choleraesuis (strain SC-B67)

Class: tRNA modification

Member: S-adenosylmethionine:tRNA ribosyltransferase-isomerase, gene queA (SCH_0446), UniProt Q57SF9, EC 2.4.99.17
  7-aminomethyl-7-carbaguanosine(34) in tRNA + S-adenosyl-L-methionine = epoxyqueuosine(34) in tRNA + adenine + L-methionine + 2 H(+) [RHEA:32155]
  Location: Cytoplasm
  Evidence for the pathway: by sequence model
Member: NADPH-dependent 7-cyano-7-deazaguanine reductase, gene queF (SCH_2907), UniProt Q57KE9, EC 1.7.1.13
  7-aminomethyl-7-carbaguanine + 2 NADP(+) = 7-cyano-7-carbaguanine + 2 NADPH + 3 H(+) [RHEA:13409]
  Location: Cytoplasm
  Evidence for the pathway: by sequence model
Member: Queuine tRNA-ribosyltransferase, gene tgt (SCH_0447), UniProt Q57SF8, EC 2.4.2.29
  7-aminomethyl-7-carbaguanine + guanosine(34) in tRNA = 7-aminomethyl-7-carbaguanosine(34) in tRNA + guanine [RHEA:24104]
  Cofactors: Zn(2+)
  Function: Catalyzes the base-exchange of a guanine (G) residue with the queuine precursor 7-aminomethyl-7-deazaguanine (PreQ1) at position 34 (anticodon wobble position) in tRNAs with GU(N) anticodons (tRNA-Asp, -Asn, -His and -Tyr). Catalysis occurs through a double-displacement mechanism. The nucleophile active site attacks the C1' of nucleotide 34 to detach the guanine base from the RNA, forming a covalent enzyme-RNA intermediate. The proton acceptor active site deprotonates the incoming PreQ1, allowing a nucleophilic attack on the C1' of the ribose to form the product. After dissociation, two additional enzymatic reactions on the tRNA convert PreQ1 to queuine (Q), resulting in the hypermodified nucleoside queuosine (7-(((4,5-cis-dihydroxy-2-cyclopenten-1-yl)amino)methyl)-7-deazaguanosine).
  Evidence for the pathway: by sequence model
